ISG15: innate immunity interactions
Curated in InnateDB. Organism: Homo sapiens.

- CREBBP interacts with ISG15 (physical association; ISG15 dna). electrophoretic mobility supershift assay, epithelial cell of lung, lung adenocarcinoma cell line, PMID 11907205; electrophoretic mobility supershift assay, epithelial cell, uterine adenocarcinoma cell, PMID 10805757
- Complex of 3 interactors (physical association; IRF1 dna, ISG15 dna). electrophoretic mobility supershift assay, monocyte, histiocytic lymphoma cell, PMID 8943426
- Complex of 3 interactors (physical association; IRF8 dna, ISG15 dna). electrophoretic mobility shift assay, PMID 12055236
- Complex of 3 interactors (physical association; ISG15 dna). electrophoretic mobility supershift assay, bronchoalveolar lavage, PMID 12654826
- Complex of 3 interactors (physical association; ISG15 dna). electrophoretic mobility supershift assay, epithelial cell of lung, lung adenocarcinoma cell line, PMID 11882993
- Complex of 3 interactors (physical association; ISG15 dna). electrophoretic mobility supershift assay, epithelial cell, connective tissue, PMID 10523853
- Complex of 3 interactors (physical association; ISG15 dna). electrophoretic mobility supershift assay, kidney cell line, PMID 10082512
- Complex of 3 interactors (physical association; ISG15 dna). electrophoretic mobility supershift assay, peritoneal macrophage, PMID 11698465
- Complex of 3 interactors (transcriptional regulation; Irf1 dna, IRF8 dna, ISG15 dna). electrophoretic mobility shift assay, PMID 12055236
- Complex of 4 interactors (physical association; IRF8 dna, ISG15 dna). electrophoretic mobility shift assay, PMID 12055236
- Complex of 4 interactors (physical association; ISG15 dna). electrophoretic mobility supershift assay, alveolar macrophage, PMID 10925286
- Complex of 4 interactors (physical association; ISG15 dna). electrophoretic mobility supershift assay, fibroblast, embryonic fibroblast cell line, PMID 20943654
- Complex of 4 interactors (physical interaction; STAT1 as Trancription factor, STAT2 as Trancription factor, IRF9 as Transcription factor, ISG15 as Trancription factor target; ISG15 dna). electrophoretic mobility supershift assay, epithelial cell, cervical cancer cell line, PMID 9242679
- EP300 interacts with ISG15 (physical association; ISG15 dna). electrophoretic mobility supershift assay, epithelial cell, uterine adenocarcinoma cell, PMID 10805757
- Enzymatic reaction involving ISG15 and UBE2N (enzymatic reaction). enzymatic study, epithelial cell, embryonic kidney cell line, PMID 16122702
- FLNB interacts with ISG15 (physical association). affinity chromatography technology, PMID 16009940; unspecified method, epithelial cell, cervical cancer cell line, PMID 16009940; anti bait coimmunoprecipitation, PMID 19270716; anti tag coimmunoprecipitation, PMID 19270716; pull down, PMID 19270716
- HSPA8 interacts with ISG15 (physical association). affinity chromatography technology, PMID 16815975; affinity chromatography technology, PMID 16009940; unspecified method, epithelial cell, cervical cancer cell line, PMID 16009940
- IRF1 interacts with ISG15 (physical association; ISG15 dna). unspecified method, PMID 2974800; unspecified method, PMID 9660935; unspecified method, PMID 2796995; unspecified method, PMID 17684041; electrophoretic mobility supershift assay, bronchoalveolar lavage, PMID 12654826
- IRF2 interacts with ISG15 (physical association; ISG15 dna). electrophoretic mobility supershift assay, monocyte, histiocytic lymphoma cell, PMID 12055236
- IRF3 interacts with ISG15 (physical association; ISG15 dna). unspecified method, PMID 9660935; electrophoretic mobility supershift assay, epithelial cell of lung, lung adenocarcinoma cell line, PMID 11907205; affinity chromatography technology, macrophage, monocyte, PMID 15107417; electrophoretic mobility supershift assay, epithelial cell, uterine adenocarcinoma cell, PMID 9488451; electrophoretic mobility supershift assay, monocyte, histiocytic lymphoma cell, PMID 17236232; electrophoretic mobility supershift assay, epithelial cell, uterine adenocarcinoma cell, PMID 10805757; electrophoretic mobility supershift assay, astrocyte, glioma cell line, PMID 10585427; chromatin immunoprecipitation assay, epithelial cell, embryonic kidney cell line, PMID 20357099
- IRF3 physically interacts with ISG15 (physical interaction; ISG15 dna). chromatin immunoprecipitation assays, epithelial cell, connective tissue, PMID 15764595; electrophoretic mobility shift assay, astrocyte, glioma cell line, PMID 14557267; electrophoretic mobility supershift assay, PMID 20581830
- IRF4 interacts with ISG15 (physical association; ISG15 dna). unspecified method, PMID 12055236; electrophoretic mobility supershift assay, fibroblast, kidney, PMID 10714679; electrophoretic mobility supershift assay, monocyte, histiocytic lymphoma cell, PMID 12055236
- IRF7 interacts with ISG15 (physical association; ISG15 dna). unspecified method, PMID 9660935; electrophoretic mobility supershift assay, fibroblast, embryonic fibroblast cell line, PMID 20943654
- IRF8 interacts with ISG15 (physical association; IRF8 dna, ISG15 dna). unspecified method, PMID 12055236; electrophoretic mobility supershift assay, monocyte, histiocytic lymphoma cell, PMID 12055236
- ISG15 interacts with ACOT8 (physical association). affinity chromatography technology, PMID 16009940; unspecified method, epithelial cell, cervical cancer cell line, PMID 16009940
- ISG15 interacts with CCT2 (physical association). affinity chromatography technology, PMID 16009940; coimmunoprecipitation, epithelial cell, cervical cancer cell line, PMID 16009940
- ISG15 interacts with CCT3 (physical association). affinity chromatography technology, PMID 16009940; coimmunoprecipitation, epithelial cell, cervical cancer cell line, PMID 16009940
- ISG15 interacts with CCT4 (physical association). affinity chromatography technology, PMID 16009940; coimmunoprecipitation, epithelial cell, cervical cancer cell line, PMID 16009940
- ISG15 interacts with CFL1 (physical association). affinity chromatography technology, PMID 16815975; affinity chromatography technology, PMID 16009940; coimmunoprecipitation, epithelial cell, cervical cancer cell line, PMID 16009940
- ISG15 interacts with CHD1 (physical association). affinity chromatography technology, PMID 16009940; coimmunoprecipitation, epithelial cell, cervical cancer cell line, PMID 16009940
- ISG15 interacts with CHMP5 (physical association). affinity chromatography technology, PMID 20164219; affinity chromatography technology, PMID 16009940; unspecified method, epithelial cell, cervical cancer cell line, PMID 16009940
- ISG15 interacts with CIRH1A (physical association). affinity chromatography technology, PMID 16009940; coimmunoprecipitation, epithelial cell, cervical cancer cell line, PMID 16009940
- ISG15 interacts with CLIC1 (physical association). affinity chromatography technology, PMID 16009940; unspecified method, epithelial cell, cervical cancer cell line, PMID 16009940
- ISG15 interacts with CLK1 (physical association). affinity chromatography technology, PMID 16009940; unspecified method, epithelial cell, cervical cancer cell line, PMID 16009940
- ISG15 interacts with CLTC (physical association). affinity chromatography technology, PMID 16009940; unspecified method, epithelial cell, cervical cancer cell line, PMID 16009940
- ISG15 interacts with CSNK2A1 (physical association). affinity chromatography technology, PMID 16009940; unspecified method, epithelial cell, cervical cancer cell line, PMID 16009940
- ISG15 interacts with DDB2 (physical association). affinity chromatography technology, PMID 16009940; unspecified method, epithelial cell, cervical cancer cell line, PMID 16009940
- ISG15 interacts with DDX17 (physical association). affinity chromatography technology, PMID 16009940; unspecified method, epithelial cell, cervical cancer cell line, PMID 16009940
- ISG15 interacts with DDX42 (physical association). affinity chromatography technology, PMID 16009940; unspecified method, epithelial cell, cervical cancer cell line, PMID 16009940
- ISG15 interacts with DDX58 (physical association). affinity chromatography technology, PMID 17719635; affinity chromatography technology, PMID 16009940; unspecified method, epithelial cell, cervical cancer cell line, PMID 16009940; anti tag coimmunoprecipitation, epithelial cell, bronchial epithelial cell line, PMID 24448099
- ISG15 interacts with DNAJB1 (physical association). affinity chromatography technology, PMID 16009940; unspecified method, epithelial cell, cervical cancer cell line, PMID 16009940
- ISG15 interacts with DYRK1A (physical association). affinity chromatography technology, PMID 16009940; unspecified method, epithelial cell, cervical cancer cell line, PMID 16009940
- ISG15 interacts with EEF1A2 (physical association). affinity chromatography technology, PMID 16009940; unspecified method, epithelial cell, cervical cancer cell line, PMID 16009940
- ISG15 interacts with EEF1G (physical association). affinity chromatography technology, PMID 16009940; unspecified method, epithelial cell, cervical cancer cell line, PMID 16009940
- ISG15 interacts with EEF2 (physical association). affinity chromatography technology, PMID 16009940; unspecified method, epithelial cell, cervical cancer cell line, PMID 16009940
- ISG15 interacts with EIF2AK2 (physical association). affinity chromatography technology, PMID 16009940; unspecified method, epithelial cell, cervical cancer cell line, PMID 16009940
- ISG15 interacts with EIF4G1 (physical association). affinity chromatography technology, PMID 16009940; unspecified method, epithelial cell, cervical cancer cell line, PMID 16009940
- ISG15 interacts with ELAVL1 (physical association). affinity chromatography technology, PMID 16009940; unspecified method, epithelial cell, cervical cancer cell line, PMID 16009940
- ISG15 interacts with ENO1 (physical association). affinity chromatography technology, PMID 16884686; affinity chromatography technology, PMID 16815975; affinity chromatography technology, PMID 16009940; unspecified method, epithelial cell, cervical cancer cell line, PMID 16009940
- ISG15 interacts with EPPK1 (physical association). affinity chromatography technology, PMID 16009940; unspecified method, epithelial cell, cervical cancer cell line, PMID 16009940
- ISG15 interacts with EZR (physical association). affinity chromatography technology, PMID 16009940; unspecified method, epithelial cell, cervical cancer cell line, PMID 16009940
- ISG15 interacts with FAM120C (physical association). affinity chromatography technology, PMID 16009940; unspecified method, epithelial cell, cervical cancer cell line, PMID 16009940
- ISG15 interacts with FARS2 (physical association). affinity chromatography technology, PMID 16009940; unspecified method, epithelial cell, cervical cancer cell line, PMID 16009940
- ISG15 interacts with FASN (physical association). affinity chromatography technology, PMID 16009940; unspecified method, epithelial cell, cervical cancer cell line, PMID 16009940
- ISG15 interacts with FLNA (physical association). affinity chromatography technology, PMID 16009940; unspecified method, epithelial cell, cervical cancer cell line, PMID 16009940
- ISG15 interacts with FUBP3 (physical association). affinity chromatography technology, PMID 16009940; unspecified method, epithelial cell, cervical cancer cell line, PMID 16009940
- ISG15 interacts with G3BP1 (physical association). affinity chromatography technology, PMID 16009940; unspecified method, epithelial cell, cervical cancer cell line, PMID 16009940
- ISG15 interacts with GANAB (physical association). affinity chromatography technology, PMID 16009940; unspecified method, epithelial cell, cervical cancer cell line, PMID 16009940
- ISG15 interacts with GBP1 (physical association). affinity chromatography technology, PMID 16009940; unspecified method, epithelial cell, cervical cancer cell line, PMID 16009940
- ISG15 interacts with GDI2 (physical association). affinity chromatography technology, PMID 16009940; unspecified method, epithelial cell, cervical cancer cell line, PMID 16009940
- ISG15 interacts with GNB2L1 (physical association). affinity chromatography technology, PMID 16009940; unspecified method, epithelial cell, cervical cancer cell line, PMID 16009940
- ISG15 interacts with GPI (physical association). affinity chromatography technology, PMID 16009940; unspecified method, epithelial cell, cervical cancer cell line, PMID 16009940
- ISG15 interacts with GSR (physical association). affinity chromatography technology, PMID 16009940; unspecified method, epithelial cell, cervical cancer cell line, PMID 16009940
- ISG15 interacts with GSTP1 (physical association). affinity chromatography technology, PMID 16009940; unspecified method, epithelial cell, cervical cancer cell line, PMID 16009940
- ISG15 interacts with HERC5 (physical association). affinity chromatography technology, PMID 16815975; affinity chromatography technology, PMID 16009940; unspecified method, epithelial cell, cervical cancer cell line, PMID 16009940
- ISG15 interacts with HNRNPA2B1 (physical association). affinity chromatography technology, PMID 16009940; unspecified method, epithelial cell, cervical cancer cell line, PMID 16009940
- ISG15 interacts with HNRNPK (physical association). affinity chromatography technology, PMID 16009940; unspecified method, epithelial cell, cervical cancer cell line, PMID 16009940
- ISG15 interacts with HNRNPL (physical association). affinity chromatography technology, PMID 16009940; unspecified method, epithelial cell, cervical cancer cell line, PMID 16009940
- ISG15 interacts with HNRNPU (physical association). affinity chromatography technology, PMID 16009940; unspecified method, epithelial cell, cervical cancer cell line, PMID 16009940
- ISG15 interacts with HSP90AA1 (physical association). affinity chromatography technology, PMID 16009940; unspecified method, epithelial cell, cervical cancer cell line, PMID 16009940
- ISG15 interacts with HSP90AB1 (physical association). affinity chromatography technology, PMID 16009940; unspecified method, epithelial cell, cervical cancer cell line, PMID 16009940
- ISG15 interacts with HSPA1A (physical association). affinity chromatography technology, PMID 16009940; unspecified method, epithelial cell, cervical cancer cell line, PMID 16009940
- ISG15 interacts with HSPD1 (physical association). affinity chromatography technology, PMID 16009940; unspecified method, epithelial cell, cervical cancer cell line, PMID 16009940
- ISG15 interacts with IFIT1 (physical association). affinity chromatography technology, PMID 16009940; unspecified method, epithelial cell, cervical cancer cell line, PMID 16009940
- ISG15 interacts with IFIT2 (physical association). affinity chromatography technology, PMID 16009940; unspecified method, epithelial cell, cervical cancer cell line, PMID 16009940
- ISG15 interacts with IFIT3 (physical association). affinity chromatography technology, PMID 16009940; unspecified method, epithelial cell, cervical cancer cell line, PMID 16009940
- ISG15 interacts with IFIT5 (physical association). affinity chromatography technology, PMID 16009940; unspecified method, epithelial cell, cervical cancer cell line, PMID 16009940
- ISG15 interacts with IQGAP1 (physical association). affinity chromatography technology, PMID 16009940; unspecified method, epithelial cell, cervical cancer cell line, PMID 16009940
- ISG15 interacts with IRF9 (physical association; ISG15 dna). electrophoretic mobility supershift assay, epithelial cell, cervical cancer cell line, PMID 15047834; electrophoretic mobility supershift assay, melanoma cell line, PMID 9605150
- ISG15 interacts with Irf1 (transcriptional regulation; Irf1 dna, ISG15 dna). electrophoretic mobility shift assay, PMID 12055236
- ISG15 interacts with Irf2 (physical association; ISG15 dna). electrophoretic mobility supershift assay, PMID 11058120; unspecified method, PMID 2974800
- ISG15 interacts with Irf3 (physical association; ISG15 dna). electrophoretic mobility shift assay, peritoneal macrophage, PMID 19398754; unspecified method, PMID 2974800; electrophoretic mobility supershift assay, astrocyte, glial cell line, PMID 19191335; electrophoretic mobility supershift assay, peritoneal macrophage, PMID 11698465
- ISG15 interacts with LAP3 (physical association). affinity chromatography technology, PMID 16009940; unspecified method, epithelial cell, cervical cancer cell line, PMID 16009940
- ISG15 interacts with LDHA (physical association). affinity chromatography technology, PMID 16009940; unspecified method, epithelial cell, cervical cancer cell line, PMID 16009940
- ISG15 interacts with LGMN (physical association). affinity chromatography technology, PMID 16009940; unspecified method, epithelial cell, cervical cancer cell line, PMID 16009940
- ISG15 interacts with LMAN2 (physical association). affinity chromatography technology, PMID 16009940; unspecified method, epithelial cell, cervical cancer cell line, PMID 16009940
- ISG15 interacts with LMNA (physical association). affinity chromatography technology, PMID 16009940; unspecified method, epithelial cell, cervical cancer cell line, PMID 16009940
- ISG15 interacts with MAP4 (physical association). affinity chromatography technology, PMID 16009940; unspecified method, epithelial cell, cervical cancer cell line, PMID 16009940
- ISG15 interacts with MYH9 (physical association). affinity chromatography technology, PMID 16009940; unspecified method, epithelial cell, cervical cancer cell line, PMID 16009940
- ISG15 interacts with MYNN (physical association). unspecified method, epithelial cell, cervical cancer cell line, PMID 16009940
- ISG15 interacts with MYOF (physical association). affinity chromatography technology, PMID 16009940; unspecified method, epithelial cell, cervical cancer cell line, PMID 16009940
- ISG15 interacts with NACA (physical association). affinity chromatography technology, PMID 16009940; unspecified method, epithelial cell, cervical cancer cell line, PMID 16009940
- ISG15 interacts with NFIX (physical association). affinity chromatography technology, PMID 16009940; unspecified method, epithelial cell, cervical cancer cell line, PMID 16009940
- ISG15 interacts with NUP43 (physical association). affinity chromatography technology, PMID 16009940; unspecified method, epithelial cell, cervical cancer cell line, PMID 16009940
- ISG15 interacts with OGDH (physical association). affinity chromatography technology, PMID 16009940; unspecified method, epithelial cell, cervical cancer cell line, PMID 16009940
- ISG15 interacts with PAFAH1B1 (physical association). affinity chromatography technology, PMID 16009940; unspecified method, epithelial cell, cervical cancer cell line, PMID 16009940
- ISG15 interacts with PFN1 (physical association). affinity chromatography technology, PMID 16009940; unspecified method, epithelial cell, cervical cancer cell line, PMID 16009940
- ISG15 interacts with PGD (physical association). affinity chromatography technology, PMID 16009940; unspecified method, epithelial cell, cervical cancer cell line, PMID 16009940
- ISG15 interacts with PGK1 (physical association). affinity chromatography technology, PMID 16009940; unspecified method, epithelial cell, cervical cancer cell line, PMID 16009940
- ISG15 interacts with PHGDH (physical association). affinity chromatography technology, PMID 16009940; unspecified method, epithelial cell, cervical cancer cell line, PMID 16009940
- ISG15 interacts with PKM2 (physical association). affinity chromatography technology, PMID 16009940; unspecified method, epithelial cell, cervical cancer cell line, PMID 16009940
- ISG15 interacts with PLEC (physical association). affinity chromatography technology, PMID 16009940; unspecified method, epithelial cell, cervical cancer cell line, PMID 16009940
- ISG15 interacts with PLOD1 (physical association). affinity chromatography technology, PMID 16009940; unspecified method, epithelial cell, cervical cancer cell line, PMID 16009940
- ISG15 interacts with PLOD3 (physical association). affinity chromatography technology, PMID 16009940; unspecified method, epithelial cell, cervical cancer cell line, PMID 16009940
- ISG15 interacts with PLS1 (physical association). affinity chromatography technology, PMID 16009940; unspecified method, epithelial cell, cervical cancer cell line, PMID 16009940
- ISG15 interacts with PLS3 (physical association). affinity chromatography technology, PMID 16009940; unspecified method, epithelial cell, cervical cancer cell line, PMID 16009940
- ISG15 interacts with PPP1R10 (physical association). affinity chromatography technology, PMID 16009940; unspecified method, epithelial cell, cervical cancer cell line, PMID 16009940
- ISG15 interacts with PRDX1 (physical association). affinity chromatography technology, PMID 16815975; affinity chromatography technology, PMID 16009940; unspecified method, epithelial cell, cervical cancer cell line, PMID 16009940
- ISG15 interacts with PSMA7 (physical association). affinity chromatography technology, PMID 16009940; unspecified method, epithelial cell, cervical cancer cell line, PMID 16009940
- ISG15 interacts with RAN (physical association). affinity chromatography technology, PMID 16009940; unspecified method, epithelial cell, cervical cancer cell line, PMID 16009940
- ISG15 interacts with RBBP4 (physical association). affinity chromatography technology, PMID 16009940; unspecified method, epithelial cell, cervical cancer cell line, PMID 16009940
- ISG15 interacts with RDH11 (physical association). affinity chromatography technology, PMID 16009940; unspecified method, epithelial cell, cervical cancer cell line, PMID 16009940
- ISG15 interacts with RPL24 (physical association). affinity chromatography technology, PMID 16009940; unspecified method, epithelial cell, cervical cancer cell line, PMID 16009940
- ISG15 interacts with RPL27A (physical association). affinity chromatography technology, PMID 16009940; unspecified method, epithelial cell, cervical cancer cell line, PMID 16009940
- ISG15 interacts with RPS27A (physical association). affinity chromatography technology, PMID 16009940; unspecified method, epithelial cell, cervical cancer cell line, PMID 16009940
- ISG15 interacts with SENP1 (physical association). affinity chromatography technology, PMID 16009940; unspecified method, epithelial cell, cervical cancer cell line, PMID 16009940
- ISG15 interacts with SERBP1 (physical association). affinity chromatography technology, PMID 16009940; unspecified method, epithelial cell, cervical cancer cell line, PMID 16009940
- ISG15 interacts with SERPINB5 (physical association). affinity chromatography technology, PMID 16009940; unspecified method, epithelial cell, cervical cancer cell line, PMID 16009940
- ISG15 interacts with SF3A2 (physical association). affinity chromatography technology, PMID 16009940; unspecified method, epithelial cell, cervical cancer cell line, PMID 16009940
- ISG15 interacts with SF3B4 (physical association). affinity chromatography technology, PMID 16009940; unspecified method, epithelial cell, cervical cancer cell line, PMID 16009940
- ISG15 interacts with SIN3A (physical association). affinity chromatography technology, PMID 16009940; unspecified method, epithelial cell, cervical cancer cell line, PMID 16009940
- ISG15 interacts with SMAD4 (physical association). affinity chromatography technology, PMID 16009940; unspecified method, epithelial cell, cervical cancer cell line, PMID 16009940
- ISG15 interacts with STAT1 (physical association). affinity chromatography technology, PMID 16009940; unspecified method, epithelial cell, cervical cancer cell line, PMID 16009940
- ISG15 interacts with TAF2 (physical association). affinity chromatography technology, PMID 16009940; coimmunoprecipitation, epithelial cell, cervical cancer cell line, PMID 16009940
- ISG15 interacts with TAGLN (physical association). affinity chromatography technology, PMID 16009940; unspecified method, epithelial cell, cervical cancer cell line, PMID 16009940
- ISG15 interacts with TARS (physical association). affinity chromatography technology, PMID 16009940; unspecified method, epithelial cell, cervical cancer cell line, PMID 16009940
- ISG15 interacts with TKT (physical association). affinity chromatography technology, PMID 16009940; unspecified method, epithelial cell, cervical cancer cell line, PMID 16009940
- ISG15 interacts with TMOD3 (physical association). affinity chromatography technology, PMID 16009940; unspecified method, epithelial cell, cervical cancer cell line, PMID 16009940
- ISG15 interacts with TOP2A (physical association). affinity chromatography technology, PMID 16009940; unspecified method, epithelial cell, cervical cancer cell line, PMID 16009940
- ISG15 interacts with TXNRD1 (physical association). affinity chromatography technology, PMID 16009940; unspecified method, epithelial cell, cervical cancer cell line, PMID 16009940
- ISG15 interacts with UBAP2L (physical association). affinity chromatography technology, PMID 16009940; unspecified method, epithelial cell, cervical cancer cell line, PMID 16009940
- ISG15 interacts with UBE2L6 (physical association). affinity chromatography technology, PMID 16009940; unspecified method, epithelial cell, cervical cancer cell line, PMID 16009940
- ISG15 interacts with UBE2N (physical association). affinity chromatography technology, PMID 16112642; affinity chromatography technology, PMID 22693631; affinity chromatography technology, PMID 16009940; unspecified method, epithelial cell, cervical cancer cell line, PMID 16009940
- ISG15 interacts with VCP (physical association). affinity chromatography technology, PMID 16009940; unspecified method, epithelial cell, cervical cancer cell line, PMID 16009940
- ISG15 interacts with VIM (physical association). affinity chromatography technology, PMID 16009940; unspecified method, epithelial cell, cervical cancer cell line, PMID 16009940
- ISG15 interacts with WARS (physical association). affinity chromatography technology, PMID 16009940; unspecified method, epithelial cell, cervical cancer cell line, PMID 16009940
- ISG15 interacts with WDR1 (physical association). affinity chromatography technology, PMID 16009940; unspecified method, epithelial cell, cervical cancer cell line, PMID 16009940
- ISG15 interacts with WDR33 (physical association). affinity chromatography technology, PMID 16009940; unspecified method, epithelial cell, cervical cancer cell line, PMID 16009940
- ISG15 interacts with WIBG (physical association). affinity chromatography technology, PMID 16009940; unspecified method, epithelial cell, cervical cancer cell line, PMID 16009940
- ISG15 interacts with XRCC5 (physical association). affinity chromatography technology, PMID 16009940; unspecified method, epithelial cell, cervical cancer cell line, PMID 16009940
- ISG15 interacts with XRCC6 (physical association). affinity chromatography technology, PMID 16009940; unspecified method, epithelial cell, cervical cancer cell line, PMID 16009940
- ISG15 interacts with YTHDC1 (physical association). affinity chromatography technology, PMID 16009940; unspecified method, epithelial cell, cervical cancer cell line, PMID 16009940
- ISG15 interacts with ZC3H15 (physical association). affinity chromatography technology, PMID 16009940; unspecified method, epithelial cell, cervical cancer cell line, PMID 16009940
- ISG15 interacts with ZC3HAV1 (physical association). affinity chromatography technology, PMID 16009940; unspecified method, epithelial cell, cervical cancer cell line, PMID 16009940
- ISG15 interacts with ZNF281 (physical association). affinity chromatography technology, PMID 16009940; unspecified method, epithelial cell, cervical cancer cell line, PMID 16009940
- ISG15 physically interacts with AAAS (physical interaction). coimmunoprecipitation, epithelial cell, cervical cancer cell line, PMID 16009940
- ISG15 physically interacts with ABCF2 (physical interaction). coimmunoprecipitation, epithelial cell, cervical cancer cell line, PMID 16009940
- ISG15 physically interacts with ACLY (physical interaction). coimmunoprecipitation, epithelial cell, cervical cancer cell line, PMID 16009940
- ISG15 physically interacts with ACTA1 (physical interaction). coimmunoprecipitation, epithelial cell, cervical cancer cell line, PMID 16009940
- ISG15 physically interacts with ACTN1 (physical interaction). coimmunoprecipitation, epithelial cell, cervical cancer cell line, PMID 16009940
- ISG15 physically interacts with ACTN4 (physical interaction). coimmunoprecipitation, epithelial cell, cervical cancer cell line, PMID 16009940
- ISG15 physically interacts with AHNAK (physical interaction). coimmunoprecipitation, epithelial cell, cervical cancer cell line, PMID 16009940
- ISG15 physically interacts with ALDOA (physical interaction). coimmunoprecipitation, epithelial cell, cervical cancer cell line, PMID 16009940
- ISG15 physically interacts with ANXA2 (physical interaction). coimmunoprecipitation, epithelial cell, cervical cancer cell line, PMID 16009940
- ISG15 physically interacts with ANXA3 (physical interaction). coimmunoprecipitation, epithelial cell, cervical cancer cell line, PMID 16009940
- ISG15 physically interacts with ANXA5 (physical interaction). coimmunoprecipitation, epithelial cell, cervical cancer cell line, PMID 16009940
- ISG15 physically interacts with ARID5B (physical interaction). coimmunoprecipitation, epithelial cell, cervical cancer cell line, PMID 16009940
- ISG15 physically interacts with ATIC (physical interaction). coimmunoprecipitation, epithelial cell, cervical cancer cell line, PMID 16009940
- ISG15 physically interacts with ATP5A1 (physical interaction). coimmunoprecipitation, epithelial cell, cervical cancer cell line, PMID 16009940
- ISG15 physically interacts with ATP5B (physical interaction). coimmunoprecipitation, epithelial cell, cervical cancer cell line, PMID 16009940
- ISG15 physically interacts with ATXN2 (physical interaction). coimmunoprecipitation, epithelial cell, cervical cancer cell line, PMID 16009940
- ISG15 physically interacts with ATXN2L (physical interaction). coimmunoprecipitation, epithelial cell, cervical cancer cell line, PMID 16009940
- ISG15 physically interacts with CALD1 (physical interaction). coimmunoprecipitation, epithelial cell, cervical cancer cell line, PMID 16009940
- ISG15 physically interacts with CBX4 (physical interaction). coimmunoprecipitation, epithelial cell, cervical cancer cell line, PMID 16009940
- ISG15 physically interacts with CCNL1 (physical interaction). coimmunoprecipitation, epithelial cell, cervical cancer cell line, PMID 16009940
- ISG15 physically interacts with DDX58 (physical interaction). coimmunoprecipitation, epithelial cell, cervical cancer cell line, PMID 16009940
- ISG15 physically interacts with HSPD1 (physical interaction). coimmunoprecipitation, epithelial cell, cervical cancer cell line, PMID 16009940
- ISG15 physically interacts with IFIT1 (physical interaction). anti tag coimmunoprecipitation, epithelial cell, alveolar cell, PMID 16815975; coimmunoprecipitation, epithelial cell, cervical cancer cell line, PMID 16009940
- ISG15 physically interacts with MSN (physical interaction). coimmunoprecipitation, epithelial cell, cervical cancer cell line, PMID 16009940
- ISG15 physically interacts with MX1 (physical interaction). coimmunoprecipitation, epithelial cell, cervical cancer cell line, PMID 16009940
- ISG15 physically interacts with PTBP1 (physical interaction). coimmunoprecipitation, epithelial cell, cervical cancer cell line, PMID 16009940
- ISG15 physically interacts with SERPINB5 (physical interaction). coimmunoprecipitation, epithelial cell, cervical cancer cell line, PMID 16009940
- ISG15 physically interacts with SNRNP200 (physical interaction). coimmunoprecipitation, epithelial cell, cervical cancer cell line, PMID 16009940
- ISG15 physically interacts with TXNRD1 (physical interaction). coimmunoprecipitation, epithelial cell, cervical cancer cell line, PMID 16009940
- KLF9 interacts with ISG15 (physical association; ISG15 dna). chromatin immunoprecipitation assay, epithelial cell, colorectal adenocarcinoma cell line, PMID 26210742
- MED14 interacts with ISG15 (physical association; ISG15 dna). affinity chromatography technology, epithelial cell, cervical cancer cell line, PMID 12509459
- PTBP1 interacts with ISG15 (physical association). affinity chromatography technology, PMID 16009940; unspecified method, epithelial cell, cervical cancer cell line, PMID 16009940
- RELA physically interacts with ISG15 (physical interaction; ISG15 dna). electrophoretic mobility shift assay, astrocyte, glioma cell line, PMID 14557267
- SPI1 interacts with ISG15 (physical association; ISG15 dna). unspecified method, PMID 12055236; electrophoretic mobility supershift assay, monocyte, histiocytic lymphoma cell, PMID 12055236
- STAT1 interacts with ISG15 (physical association; ISG15 dna). electrophoretic mobility supershift assay, monocyte, histiocytic lymphoma cell, PMID 8943426; electrophoretic mobility supershift assay, epithelial cell, cervical cancer cell line, PMID 15047834
- UBA7 interacts with ISG15 (physical association). affinity chromatography technology, PMID 16884686; affinity chromatography technology, PMID 14976209; affinity chromatography technology, PMID 16009940; affinity chromatography technology, PMID 22693631; unspecified method, epithelial cell, cervical cancer cell line, PMID 16009940